Caption: Predicted DTDP degradation and PMP production pathway. (A) Inherent DTDP degradation pathway of A. mimigardefordensis. (B) DTDP-to-PMP conversion pathway in the engineered strain. The double box indicates the A. mimigardefordensis cell. The deletion of mdo is indicated with a bold X. Dashed arrows across the periplast indicate transmembrane transport of relevant molecules. The bold arrow indicates the overexpression of phaCAm in plasmid pBBR1MCS5:: phaCAm. All reactions catalyzed by enzymes are numbered. Bold A, B, and C indicate three important manipulations for improved PMP production. The detailed genetic operations of these three steps are given at the bottom. The buk-ptb operon originates from C. acetobutylicum and is regulated under its native promoter. Other genes in this figure originate from A. mimigardefordensis DPN7 and are regulated under their own promoters. 3MP, 3-mercaptopropionic acid; DTDP, 3,3′-dithiodipropionic acid; 3SP, 3-sulfinopropionic acid; lpdA, disulfide reductase; mdo, thiol dioxygenase; sucCD, succinyl-CoA synthetase; caiA, acyl-CoA dehydrogenase; buk, butyrate kinase; ptb, phosphotransbutyrylase; phaCAm, poly(hydroxyalkanoic acid) synthase; caiB, acyl-CoA transferase; ahpD, alkylhydroperoxidase; rdgC, recombination-associated protein; recA, recombination protein; recX, recombination regulator protein; cfa, cyclopropane-fatty-acyl-phospholipid synthase; phaB, acetoacetyl-CoA reductase; phaR, polyhydroxyalkanoate synthesis repressor protein; PphaCAm, native promoter of phaCAm.
Paper: Employing a Recombinant Strain of Advenella mimigardefordensis for Biotechnical Production of Homopolythioesters from 3,3′-Dithiodipropionic Acid. Yongzhen Xia, et al. Appl Environ Microbiol. 2012 May;78(9):3286-3297. PMC3346455, F1
Pathway figure: Predicted DTDP degradation and PMP production pathway
